Curated chemical-gene interactions, Comparative Toxicogenomics Database (part 2 of 3)
Organism: Rattus norvegicus

- Acetylcysteine inhibits the reaction [the compound promotes the reaction [Paraquat results in increased expression of MT2A mRNA]] (PMID 25724285)
- Acetylcysteine inhibits the reaction [the compound promotes the reaction [Paraquat results in increased expression of MT2A protein]] (PMID 25724285)
- Acetylcysteine inhibits the reaction [the compound results in increased expression of MT2A mRNA] (PMID 25724285)
- Acetylcysteine inhibits the reaction [the compound results in increased expression of MT2A protein] (PMID 25724285)
- Acetylcysteine promotes the reaction [EUK-134 inhibits the reaction [Paraquat promotes the reaction [the compound results in increased expression of MT2A mRNA]]] (PMID 25724285)
- Acetylcysteine promotes the reaction [EUK-134 inhibits the reaction [Paraquat promotes the reaction [the compound results in increased expression of MT2A protein]]] (PMID 25724285)
- Acetylcysteine promotes the reaction [EUK-134 inhibits the reaction [the compound promotes the reaction [Paraquat results in increased expression of MT2A mRNA]]] (PMID 25724285)
- Acetylcysteine promotes the reaction [EUK-134 inhibits the reaction [the compound promotes the reaction [Paraquat results in increased expression of MT2A protein]]] (PMID 25724285)
- Acetylcysteine promotes the reaction [EUK-134 inhibits the reaction [the compound results in increased expression of MT2A mRNA]] (PMID 25724285)
- Acetylcysteine promotes the reaction [EUK-134 inhibits the reaction [the compound results in increased expression of MT2A protein]] (PMID 25724285)
- EUK-134 inhibits the reaction [Paraquat promotes the reaction [the compound results in increased expression of MT2A mRNA]] (PMID 25724285)
- EUK-134 inhibits the reaction [Paraquat promotes the reaction [the compound results in increased expression of MT2A protein]] (PMID 25724285)
- EUK-134 inhibits the reaction [the compound promotes the reaction [Paraquat results in increased expression of MT2A mRNA]] (PMID 25724285)
- EUK-134 inhibits the reaction [the compound promotes the reaction [Paraquat results in increased expression of MT2A protein]] (PMID 25724285)
- EUK-134 inhibits the reaction [the compound results in increased expression of MT2A mRNA] (PMID 25724285)
- EUK-134 inhibits the reaction [the compound results in increased expression of MT2A protein] (PMID 25724285)
- EUK-134 promotes the reaction [Acetylcysteine inhibits the reaction [Paraquat promotes the reaction [the compound results in increased expression of MT2A mRNA]]] (PMID 25724285)
- EUK-134 promotes the reaction [Acetylcysteine inhibits the reaction [Paraquat promotes the reaction [the compound results in increased expression of MT2A protein]]] (PMID 25724285)
- EUK-134 promotes the reaction [Acetylcysteine inhibits the reaction [the compound promotes the reaction [Paraquat results in increased expression of MT2A mRNA]]] (PMID 25724285)
- EUK-134 promotes the reaction [Acetylcysteine inhibits the reaction [the compound promotes the reaction [Paraquat results in increased expression of MT2A protein]]] (PMID 25724285)
- EUK-134 promotes the reaction [Acetylcysteine inhibits the reaction [the compound results in increased expression of MT2A mRNA]] (PMID 25724285)
- EUK-134 promotes the reaction [Acetylcysteine inhibits the reaction [the compound results in increased expression of MT2A protein]] (PMID 25724285)
- Paraquat promotes the reaction [the compound results in increased expression of MT2A mRNA] (PMID 20553223, 25724285)
- Paraquat promotes the reaction [the compound results in increased expression of MT2A protein] (PMID 25724285)
- [the compound co-treated with ferrous sulfate] results in increased expression of and affects the localization of MT2A protein (PMID 17241390)
- the compound promotes the reaction [Paraquat results in increased expression of MT2A mRNA] (PMID 20553223, 25724285)
- the compound promotes the reaction [Paraquat results in increased expression of MT2A protein] (PMID 25724285)
- the compound results in increased expression of and affects the localization of MT2A protein (PMID 17241390)
- Wortmannin inhibits the reaction [the compound promotes the reaction [PTEN protein binds to NEDD4 protein]] (PMID 20100827)
- the compound promotes the reaction [PTEN protein binds to NEDD4 protein] (PMID 20100827)
- [the compound results in increased abundance of Zinc] inhibits the reaction [Sodium Benzoate results in decreased expression of NFE2L2 mRNA] (PMID 36265761)
- [the compound results in increased abundance of Zinc] inhibits the reaction [Sodium Benzoate results in decreased expression of NFE2L2 protein] (PMID 39106537)
- [the compound results in increased abundance of Zinc] inhibits the reaction [Sodium Benzoate results in increased expression of NFKB1 protein] (PMID 39106537)
- Melatonin promotes the reaction [the compound inhibits the reaction [Aluminum Chloride results in increased expression of NFKBIA mRNA]] (PMID 35526705)
- the compound inhibits the reaction [Aluminum Chloride results in increased expression of NFKBIA mRNA] (PMID 35526705)
- the compound promotes the reaction [Melatonin inhibits the reaction [Aluminum Chloride results in increased expression of NFKBIA mRNA]] (PMID 35526705)
- the compound affects the expression of and affects the splicing of NRG1 mRNA (PMID 10878590)
- 6-hydroxy-2,5,7,8-tetramethylchroman-2-carboxylic acid inhibits the reaction [the compound results in decreased expression of PARP1 protein] (PMID 16799065)
- Metipranolol inhibits the reaction [the compound results in decreased expression of PARP1 protein] (PMID 16799065)
- [Ethanol co-treated with the compound] results in increased expression of PCNA protein (PMID 16865776)
- benzyloxycarbonylleucyl-leucyl-leucine aldehyde inhibits the reaction [the compound results in decreased stability of PTEN protein] (PMID 20100827)
- PTEN protein results in increased susceptibility to the compound (PMID 20100827)
- Wortmannin inhibits the reaction [the compound results in decreased expression of PTEN protein] (PMID 20100827)
- Wortmannin inhibits the reaction [the compound results in increased ubiquitination of PTEN protein] (PMID 20100827)
- the compound results in decreased expression of and results in decreased stability of PTEN protein (PMID 20100827)
- Paraquat promotes the reaction [the compound results in decreased expression of SLC18A2 mRNA] (PMID 20553223)
- Paraquat promotes the reaction [the compound results in decreased expression of SLC18A2 protein] (PMID 20553223)
- the compound promotes the reaction [Paraquat results in decreased expression of SLC18A2 mRNA] (PMID 20553223)
- the compound promotes the reaction [Paraquat results in decreased expression of SLC18A2 protein] (PMID 20553223)
- Paraquat promotes the reaction [the compound results in increased expression of SLC6A3 mRNA] (PMID 20553223)
- Paraquat promotes the reaction [the compound results in increased expression of SLC6A3 protein] (PMID 20553223)
- the compound promotes the reaction [Paraquat results in increased expression of SLC6A3 mRNA] (PMID 20553223)
- the compound promotes the reaction [Paraquat results in increased expression of SLC6A3 protein] (PMID 20553223)
- Paraquat promotes the reaction [the compound results in decreased expression of TH protein] (PMID 20553223)
- the compound promotes the reaction [Paraquat results in decreased expression of TH protein] (PMID 20553223)
- Melatonin promotes the reaction [the compound inhibits the reaction [Aluminum Chloride results in increased expression of TNF protein]] (PMID 35526705)
- the compound inhibits the reaction [Aluminum Chloride results in increased expression of TNF protein] (PMID 35526705)
- the compound inhibits the reaction [Carmustine results in increased expression of TNF protein] (PMID 20046642)
- the compound promotes the reaction [Melatonin inhibits the reaction [Aluminum Chloride results in increased expression of TNF protein]] (PMID 35526705)
- [the compound results in increased abundance of Zinc] inhibits the reaction [Sodium Benzoate results in increased expression of TNF protein] (PMID 39106537)
- the compound inhibits the reaction [N,N,N',N'-tetrakis(2-pyridylmethyl)ethylenediamine results in decreased expression of VDAC1 mRNA] (PMID 21605504)
- the compound inhibits the reaction [N,N,N',N'-tetrakis(2-pyridylmethyl)ethylenediamine results in increased expression of VDAC1 protein] (PMID 21605504)
- the compound inhibits the reaction [N,N,N',N'-tetrakis(2-pyridylmethyl)ethylenediamine results in decreased expression of VDAC2 mRNA] (PMID 21605504)
- the compound inhibits the reaction [N,N,N',N'-tetrakis(2-pyridylmethyl)ethylenediamine results in decreased expression of VDAC2 protein] (PMID 21605504)
- Melatonin promotes the reaction [the compound inhibits the reaction [Aluminum Chloride results in decreased expression of WNT3 protein]] (PMID 35526705)
- the compound inhibits the reaction [Aluminum Chloride results in decreased expression of WNT3 protein] (PMID 35526705)
- the compound promotes the reaction [Melatonin inhibits the reaction [Aluminum Chloride results in decreased expression of WNT3 protein]] (PMID 35526705)

Effects on cell and tissue processes:
- Melatonin promotes the reaction [the compound inhibits the reaction [Aluminum Chloride results in decreased adult walking behavior]] (PMID 35526705)
- the compound inhibits the reaction [Aluminum Chloride results in decreased adult walking behavior] (PMID 35526705)
- the compound promotes the reaction [Melatonin inhibits the reaction [Aluminum Chloride results in decreased adult walking behavior]] (PMID 35526705)
- the compound inhibits the reaction [Aluminum Chloride results in increased alkaline phosphatase activity], in Liver (PMID 22422511)
- [Melatonin co-treated with the compound] inhibits the reaction [Aluminum Chloride results in increased apoptotic chromosome condensation], in Cerebral Cortex, Neurons (PMID 35526705)
- [Melatonin co-treated with the compound] inhibits the reaction [Aluminum Chloride results in increased apoptotic chromosome condensation], in Hippocampus, Pyramidal Cells (PMID 35526705)
- [Melatonin co-treated with the compound] inhibits the reaction [Aluminum Chloride results in increased apoptotic chromosome condensation], in Corpus Striatum, Neurons (PMID 35526705)
- [Melatonin co-treated with the compound] inhibits the reaction [Aluminum Chloride results in increased apoptotic chromosome condensation], in Substantia Nigra, Neurons (PMID 35526705)
- [the compound results in increased abundance of Zinc] inhibits the reaction [Streptozocin results in increased arginase activity], in Liver (PMID 32864810)
- Melatonin promotes the reaction [the compound inhibits the reaction [Aluminum Chloride results in decreased cell redox homeostasis]], in Liver (PMID 35526705)
- Melatonin promotes the reaction [the compound inhibits the reaction [Aluminum Chloride results in decreased cell redox homeostasis]], in Kidney (PMID 35526705)
- Melatonin promotes the reaction [the compound inhibits the reaction [Aluminum Chloride results in decreased cell redox homeostasis]], in Brain (PMID 35526705)
- Melatonin promotes the reaction [the compound inhibits the reaction [[Aluminum Chloride results in decreased cell redox homeostasis] which results in decreased abundance of Antioxidants]], in Liver (PMID 35526705)
- Melatonin promotes the reaction [the compound inhibits the reaction [[Aluminum Chloride results in decreased cell redox homeostasis] which results in decreased abundance of Antioxidants]], in Kidney (PMID 35526705)
- Melatonin promotes the reaction [the compound inhibits the reaction [[Aluminum Chloride results in decreased cell redox homeostasis] which results in decreased abundance of Antioxidants]], in Brain (PMID 35526705)
- the compound inhibits the reaction [Aluminum Chloride results in decreased cell redox homeostasis], in Liver (PMID 35526705)
- the compound inhibits the reaction [Aluminum Chloride results in decreased cell redox homeostasis], in Kidney (PMID 35526705)
- the compound inhibits the reaction [Aluminum Chloride results in decreased cell redox homeostasis], in Brain (PMID 35526705)
- the compound promotes the reaction [Melatonin inhibits the reaction [Aluminum Chloride results in decreased cell redox homeostasis]], in Liver (PMID 35526705)
- the compound promotes the reaction [Melatonin inhibits the reaction [Aluminum Chloride results in decreased cell redox homeostasis]], in Kidney (PMID 35526705)
- the compound promotes the reaction [Melatonin inhibits the reaction [Aluminum Chloride results in decreased cell redox homeostasis]], in Brain (PMID 35526705)
- the compound promotes the reaction [Melatonin inhibits the reaction [[Aluminum Chloride results in decreased cell redox homeostasis] which results in decreased abundance of Antioxidants]], in Liver (PMID 35526705)
- the compound promotes the reaction [Melatonin inhibits the reaction [[Aluminum Chloride results in decreased cell redox homeostasis] which results in decreased abundance of Antioxidants]], in Kidney (PMID 35526705)
- the compound promotes the reaction [Melatonin inhibits the reaction [[Aluminum Chloride results in decreased cell redox homeostasis] which results in decreased abundance of Antioxidants]], in Brain (PMID 35526705)
- Melatonin promotes the reaction [the compound inhibits the reaction [Aluminum Chloride results in decreased cellular nitric oxide homeostasis]], in Liver (PMID 35526705)
- Melatonin promotes the reaction [the compound inhibits the reaction [Aluminum Chloride results in decreased cellular nitric oxide homeostasis]], in Kidney (PMID 35526705)
- Melatonin promotes the reaction [the compound inhibits the reaction [[Aluminum Chloride results in decreased cellular nitric oxide homeostasis] which results in increased abundance of Nitric Oxide]], in Liver (PMID 35526705)
- Melatonin promotes the reaction [the compound inhibits the reaction [[Aluminum Chloride results in decreased cellular nitric oxide homeostasis] which results in increased abundance of Nitric Oxide]], in Kidney (PMID 35526705)
- the compound inhibits the reaction [Aluminum Chloride results in decreased cellular nitric oxide homeostasis], in Liver (PMID 35526705)
- the compound inhibits the reaction [Aluminum Chloride results in decreased cellular nitric oxide homeostasis], in Kidney (PMID 35526705)
- the compound inhibits the reaction [[Aluminum Chloride results in decreased cellular nitric oxide homeostasis] which results in increased abundance of Nitric Oxide], in Liver (PMID 35526705)
- the compound inhibits the reaction [[Aluminum Chloride results in decreased cellular nitric oxide homeostasis] which results in increased abundance of Nitric Oxide], in Kidney (PMID 35526705)
- the compound promotes the reaction [Melatonin inhibits the reaction [[Aluminum Chloride results in decreased cellular nitric oxide homeostasis] which results in increased abundance of Nitric Oxide]], in Liver (PMID 35526705)
- the compound promotes the reaction [Melatonin inhibits the reaction [[Aluminum Chloride results in decreased cellular nitric oxide homeostasis] which results in increased abundance of Nitric Oxide]], in Kidney (PMID 35526705)
- Melatonin promotes the reaction [the compound inhibits the reaction [Aluminum Chloride results in increased creatinine metabolic process]], in Serum (PMID 35526705)
- Melatonin promotes the reaction [the compound inhibits the reaction [[Aluminum Chloride results in increased creatinine metabolic process] which results in increased abundance of Creatinine]], in Serum (PMID 35526705)
- the compound inhibits the reaction [Aluminum Chloride results in increased creatinine metabolic process], in Serum (PMID 35526705)
- the compound inhibits the reaction [[Aluminum Chloride results in increased creatinine metabolic process] which results in increased abundance of Creatinine], in Serum (PMID 35526705)
- the compound promotes the reaction [Melatonin inhibits the reaction [Aluminum Chloride results in increased creatinine metabolic process]], in Serum (PMID 35526705)
- the compound promotes the reaction [Melatonin inhibits the reaction [[Aluminum Chloride results in increased creatinine metabolic process] which results in increased abundance of Creatinine]], in Serum (PMID 35526705)
- Melatonin promotes the reaction [the compound inhibits the reaction [Aluminum Chloride results in decreased exploration behavior]] (PMID 35526705)
- the compound inhibits the reaction [Aluminum Chloride results in decreased exploration behavior] (PMID 35526705)
- the compound promotes the reaction [Melatonin inhibits the reaction [Aluminum Chloride results in decreased exploration behavior]] (PMID 35526705)
- [the compound results in increased abundance of Zinc] inhibits the reaction [Sodium Benzoate results in decreased flagellated sperm motility], in Testis, Spermatozoa (PMID 39106537)
- [the compound results in increased abundance of Zinc] inhibits the reaction [[Sodium Benzoate results in decreased follicle-stimulating hormone secretion] which results in decreased secretion of FSHB protein], in Serum (PMID 39106537)
- [the compound results in increased abundance of Zinc] inhibits the reaction [[Streptozocin affects fucose metabolic process] which results in increased abundance of Fucose], in Liver (PMID 32864810)
- Acetylcysteine inhibits the reaction [Paraquat promotes the reaction [the compound results in decreased glutathione biosynthetic process]], in Neutrophils (PMID 25724285)
- Acetylcysteine inhibits the reaction [the compound promotes the reaction [Paraquat results in decreased glutathione biosynthetic process]], in Neutrophils (PMID 25724285)
- Acetylcysteine inhibits the reaction [the compound results in decreased glutathione biosynthetic process], in Neutrophils (PMID 25724285)
- Acetylcysteine promotes the reaction [EUK-134 inhibits the reaction [Paraquat promotes the reaction [the compound results in decreased glutathione biosynthetic process]]], in Neutrophils (PMID 25724285)
- Acetylcysteine promotes the reaction [EUK-134 inhibits the reaction [the compound promotes the reaction [Paraquat results in decreased glutathione biosynthetic process]]], in Neutrophils (PMID 25724285)
- Acetylcysteine promotes the reaction [EUK-134 inhibits the reaction [the compound results in decreased glutathione biosynthetic process]], in Neutrophils (PMID 25724285)
- EUK-134 inhibits the reaction [Paraquat promotes the reaction [the compound results in decreased glutathione biosynthetic process]], in Neutrophils (PMID 25724285)
- EUK-134 inhibits the reaction [the compound promotes the reaction [Paraquat results in decreased glutathione biosynthetic process]], in Neutrophils (PMID 25724285)
- EUK-134 inhibits the reaction [the compound results in decreased glutathione biosynthetic process], in Neutrophils (PMID 25724285)
- EUK-134 promotes the reaction [Acetylcysteine inhibits the reaction [Paraquat promotes the reaction [the compound results in decreased glutathione biosynthetic process]]], in Neutrophils (PMID 25724285)
- EUK-134 promotes the reaction [Acetylcysteine inhibits the reaction [the compound promotes the reaction [Paraquat results in decreased glutathione biosynthetic process]]], in Neutrophils (PMID 25724285)
- EUK-134 promotes the reaction [Acetylcysteine inhibits the reaction [the compound results in decreased glutathione biosynthetic process]], in Neutrophils (PMID 25724285)
- Paraquat promotes the reaction [the compound results in decreased glutathione biosynthetic process], in Neutrophils (PMID 25724285)
- the compound promotes the reaction [Paraquat results in decreased glutathione biosynthetic process], in Neutrophils (PMID 25724285)
- the compound results in decreased glutathione biosynthetic process, in Neutrophils (PMID 25724285)
- [Acetylcysteine co-treated with EUK-134] inhibits the reaction [Paraquat promotes the reaction [the compound results in increased glutathione peroxidase activity]], in Neutrophils (PMID 25724285)
- [Acetylcysteine co-treated with EUK-134] inhibits the reaction [the compound promotes the reaction [Paraquat results in increased glutathione peroxidase activity]], in Neutrophils (PMID 25724285)
- Acetylcysteine inhibits the reaction [Paraquat promotes the reaction [the compound results in increased glutathione peroxidase activity]], in Neutrophils (PMID 25724285)
- Acetylcysteine inhibits the reaction [the compound promotes the reaction [Paraquat results in increased glutathione peroxidase activity]], in Neutrophils (PMID 25724285)
- Acetylcysteine inhibits the reaction [the compound results in increased glutathione peroxidase activity], in Neutrophils (PMID 25724285)
- [EUK-134 co-treated with Acetylcysteine] inhibits the reaction [the compound results in increased glutathione peroxidase activity], in Neutrophils (PMID 25724285)
- EUK-134 inhibits the reaction [Paraquat promotes the reaction [the compound results in increased glutathione peroxidase activity]], in Neutrophils (PMID 25724285)
- EUK-134 inhibits the reaction [the compound promotes the reaction [Paraquat results in increased glutathione peroxidase activity]], in Neutrophils (PMID 25724285)

Compound: Zinc Sulfate (MeSH D019287)
